Caption: Schematic illustration of the synthesis pathway of CNCs−g−PEEP via (CuAAC) “click” reaction and the formation of positively charged doxorubicin-loaded CNC []. Royal Society of Chemistry.
Paper: Recent Advances on Cellulose Nanocrystals and Their Derivatives. Shuting Peng, et al. Polymers (Basel). 2021 Oct;13(19):3247. PMC8512496, F29
Pathway figure: Recent Advances on Cellulose Nanocrystals and Their Derivatives
